MNXR179743: ALG6, ALG8 glycosyltransferase family protein

Reaction: Dolichyl beta-D-glucosyl phosphate (MNXM1103974) + G10598 (MNXM9336) = dolichyl phosphate (MNXM1107957) + G10599 (MNXM9258)
Not balanced or not checked.
Compounds:
- Dolichyl beta-D-glucosyl phosphate (MNXM1103974; seedM:cpd11831)
- G10598 (MNXM9336; keggG:G10598)
- dolichyl phosphate (MNXM1107957; chebi:16214), C25H45O4P, charge 0, SMILES CC(C)=CCC/C(C)=C/CC/C(C)=C/CC/C(C)=C\CCC(C)CCOP(=O)(O)O
- G10599 (MNXM9258; keggG:G10599)
EC numbers: 2.4.1.-

The same reaction in each source database:
- ModelSEED rxn31307 (ALG6, ALG8 glycosyltransferase family protein; R_R06263_c): Dolichyl beta-D-glucosyl phosphate + G10598 = Dolichyl phosphate + G10599
